Reaction: ATP + L-Homoserine isobutyl ester <-> ADP + O-Phospho-L-homoserine isobutyl ester (SABIO-RK)

Escherichia coli: homoserine kinase (EC 2.7.1.39), thrB (P00547). Source: Substrate specificity and identification of functional groups of homoserine kinase from Escherichia coli (PMID 8973190).
  - L-Homoserine isobutyl ester + ATP => ADP + O-Phospho-L-homoserine isobutyl ester; rate law Michaelis-Menten; recombinant; 30 °C; concentration(ATP) 0.002 M, Km(L-Homoserine isobutyl ester) 0.0069 ± 0.0011 M, kcat/Km(L-Homoserine isobutyl ester) 2400 ± 300 M^-1 s^-1, kcat 16.4 ± 0.8 s^-1